Relations of Homo sapiens SERPINA4 in Comparative Toxicogenomics Database, through Pathway Commons
This database curates links between chemicals and genes. Its gene-to-gene pairs are inferred by rule, often only because both genes are linked to the same chemical, so the cited papers may not show a direct effect.

SERPINA4 has its expression controlled by NR1I2 [PMID 21127053].
SERPINA4 has its state changed by ABCG2 [PMID 23896426, 37660740]; ATOX1 [PMID 23896426, 32278528]; ATP7A [PMID 11350187, 14985339, 15467011, 15923132, 21336677, 23345593 and 5 more]; ATP7B [PMID 16549536, 23896426, 24368744, 24522273, 32278528]; CA1 [PMID 23720494, 23896426]; CLDN3 [PMID 23053666, 23896426]; CLDN4 [PMID 23053666, 23896426]; EGF [PMID 1502195, 23896426]; ESR1 [PMID 23896426, 31689473]; GCLC [PMID 23896426]; HSPA1B [PMID 16513158, 23896426]; IFNA1 [PMID 16005709, 23896426]; IFNA13 [PMID 16005709, 23896426]; IFNG [PMID 19306086, 23896426]; IL1A [PMID 1502195, 9278552, 23896426]; IL1B [PMID 1502195, 23896426]; IL6 [PMID 16513158, 20471814, 21333594, 23896426]; LEP [PMID 10965932, 23896426]; MCOLN1 [PMID 20864526, 23896426]; MIR182 [PMID 22045813, 23896426]; MIR183 [PMID 22045813, 23896426]; MIR96 [PMID 22045813, 23896426]; MT1A [PMID 22995156, 23896426]; MT2A [PMID 20303360, 21328412, 23896426]; MTHFR [PMID 23896426, 24583748].
SERPINA4 has its state changed by NBDY [PMID 23720494, 23896426]; NGB [PMID 19154338, 23896426]; PPCDC [PMID 23720494, 23896426]; PSEN1 [PMID 21239495, 23896426]; SCO1 [PMID 21563821, 23896426]; SCO2 [PMID 21563821, 23345593, 23896426]; SELENBP1 [PMID 23720494, 23896426]; SLC11A2 [PMID 12388109, 19306086, 22562489, 23896426, 28904291]; SLC30A1 [PMID 18615482, 23896426]; SLC30A2 [PMID 17065149, 17126599, 17349999, 19494234, 19496757, 23896426]; SLC30A3 [PMID 17349999, 23896426]; SLC30A5 [PMID 17234632, 23896426]; SLC30A8 [PMID 16984975, 23896426]; SLC31A1 [PMID 23896426, 25594011, 32278528]; SLC31A2 [PMID 23896426, 24522273]; SLC39A1 [PMID 11301334, 12888280, 14525987, 15322118, 17126599, 23896426 and 1 more]; SLC39A14 [PMID 23896426, 28904291]; SLC39A4 [PMID 12801924, 14709598, 15322118, 17126599, 17202136, 23896426]; SLC39A6 [PMID 12839489, 17126599, 18272141, 23896426]; SLC39A8 [PMID 18390834, 22345571, 23896426, 26102734, 34822840]; SLC47A1 [PMID 23896426, 27871888]; SLC47A2 [PMID 23896426, 27871888]; SLC8A1 [PMID 10329968, 23896426]; SMIM1 [PMID 23720494, 23896426]; TNF [PMID 7532385, 16513158, 19306086, 22345571, 23896426].
SERPINA4 has its state changed by TRPM7 [PMID 23896426, 30770447, 32080757]; TRPV5 [PMID 23896426, 23968883]; TRPV6 [PMID 21146870, 23896426, 23968883].
SERPINA4 is affected by (+)-catechin [PMID 24763279]; 2,3,7,8-tetrachlorodibenzodioxine [PMID 20106945, 21215274]; 4,4'-sulfonyldiphenol [PMID 31601247]; Copper; O-methyleugenol [PMID 32234424]; Rosiglitazone [PMID 25572481]; Zinc deficiency; aflatoxin B1 [PMID 20106945, 22100608, 27153756]; benzo[a]pyrene [PMID 20106945, 21632981, 26238291, 27901495, 32234424]; beta-naphthoflavone [PMID 19737606]; bisphenol A [PMID 30903817, 31601247]; cadmium atom; copper(II) sulfate [PMID 19549813]; cyclosporin A [PMID 20106945, 25562108, 27989131]; fulvestrant [PMID 31601247]; nickel atom; paracetamol [PMID 29067470]; quercetin [PMID 21632981]; rifampicin [PMID 21127053]; sodium arsenite [PMID 29301061]; troglitazone [PMID 25572481]; urethane [PMID 28818685].